EC 2.7.11.7: [myosin heavy-chain] kinase

Other names: calmodulin-dependent myosin heavy chain kinase; MHCK; MIHC kinase; myosin heavy chain kinase; myosin heavy-chain kinase; myosin heavy chain kinase A; myosin I heavy-chain kinase; myosin II heavy-chain kinase
Class: Transferases (EC 2.-.-.-) > Transferring phosphorus-containing groups (EC 2.7.-.-) > Protein-serine/threonine kinases (EC 2.7.11.-)
Reaction catalysed:
- L-threonyl-[myosin heavy-chain] + ATP = O-phospho-L-threonyl-[myosin heavy-chain] + ADP + H(+)
Rhea reactions: L-threonyl-[myosin heavy-chain] + ATP = O-phospho-L-threonyl-[myosin heavy-chain] + ADP + H(+) (RHEA:11424)
Comments:
- The enzyme from Dictyostelium sp. (slime molds) brings about phosphorylation of the heavy chains of Dictyostelium myosin, inhibiting the actin-activated ATPase activity of the myosin.
- One threonine residue in each heavy chain acts as acceptor.
- While the enzyme from some species is activated by actin, in other cases Ca(2+)/calmodulin are required for activity.
- Formerly EC 2.7.1.129.
Cofactors recorded on its proteins: Mg(2+) (1), Mn(2+) (1)

Swiss-Prot proteins (4 in 1 organisms):
- Dictyostelium discoideum (Social amoeba): mhkA (P42527), mhkB (P90648), mhkC (Q8MY12), mhkD (Q54SF9)
